N-(acetyl)-sphing-4-enine (cpd39877) in ModelSEED biochemistry

formula C20H39NO3, charge 0; SMILES CCCCCCCCCCCCC/C=C/[C@@H](O)[C@H](CO)NC(C)=O; InChIKey BLTCBVOJNNKFKC-QUDYQQOWSA-N

Synonyms: (2S,3R,4E)-2-(acetylamino)-4-octadecene-1,3-diol; C2-ceramide; N-[(2S,3R)-1,3-dihydroxyoctadec-4-en-2-yl]acetamide; N-[(2S,3R,4E)-1,3-dihydroxyoctadec-4-en-2-yl]acetamide; N-acetoyl-D-erythro-sphingosine; N-acetyl-D-erythro-sphingosine

ChEBI 46979

Formed in:
- Sphingoid + 1-O-hexadecyl-2-acetyl-sn-glycero-3-phosphocholine <=> H+ + N-(acetyl)-sphing-4-enine + 1-O-hexadecyl-sn-glycero-3-phosphocholine (rxn51387)
Consumed in:
- 1,2-(9Z-octadecenoyl)-sn-glycero-3-phosphocholine + N-(acetyl)-sphing-4-enine <=> 1-Oleoylglycerophosphocholine + 1-(9Z-octadecenoyl)-N-(acetyl)-sphing-4-enine (rxn50858)
- 1-Hexadecanoyl-2-(9Z-octadecenoyl)-sn-glycero-3-phosphocholine + N-(acetyl)-sphing-4-enine <=> 1-Palmitoylglycerophosphocholine + 1-(9Z-octadecenoyl)-N-(acetyl)-sphing-4-enine (rxn50869)
- 1-Hexadecanoyl-2-(9Z-octadecenoyl)-sn-glycero-3-phosphocholine + N-(acetyl)-sphing-4-enine <=> 2-(9Z-octadecenoyl)-sn-glycero-3-phosphocholine + 1-hexadecanoyl-N-(acetyl)-sphing-4-enine (rxn50870)
- N-(acetyl)-sphing-4-enine + 1-(9Z-octadecenoyl)-2-hexadecanoyl-sn-glycero-3-phosphocholine <=> 1-Oleoylglycerophosphocholine + 1-hexadecanoyl-N-(acetyl)-sphing-4-enine (rxn50871)
- N-(acetyl)-sphing-4-enine + 1-(9Z-octadecenoyl)-2-hexadecanoyl-sn-glycero-3-phosphocholine <=> 1-(9Z-octadecenoyl)-N-(acetyl)-sphing-4-enine + 2-hexadecanoyl-sn-glycero-3-phosphocholine (rxn50872)
- N-(acetyl)-sphing-4-enine + 1-hexadecanoyl-2-(5Z,8Z,11Z,14Z-eicosatetraenoyl)-sn-glycero-3-phosphocholine <=> 1-Palmitoylglycerophosphocholine + 1-(5Z,8Z,11Z,14Z)-eicosatetraenoyl-N-(acetyl)-sphing-4-enine (rxn50873)
- N-(acetyl)-sphing-4-enine + 1-hexadecanoyl-2-(5Z,8Z,11Z,14Z-eicosatetraenoyl)-sn-glycero-3-phosphocholine <=> 1-hexadecanoyl-N-(acetyl)-sphing-4-enine + 2-(5Z,8Z,11Z,14Z)-eicosatetraenoyl-sn-glycero-3-phosphocholine (rxn50874)
- N-(acetyl)-sphing-4-enine + 1-(9Z)-octadecenoyl-2-octadecanoyl-sn-glycero-3-phosphocholine <=> 1-(9Z-octadecenoyl)-N-(acetyl)-sphing-4-enine + 2-octadecanoyl-sn-glycero-3-phosphocholine (rxn50878)
- 1-18:0-2-18:1-phosphatidylcholine + N-(acetyl)-sphing-4-enine <=> 1-18:0-lysoPC + 1-(9Z-octadecenoyl)-N-(acetyl)-sphing-4-enine (rxn50879)
- 1-18:0-2-18:1-phosphatidylcholine + N-(acetyl)-sphing-4-enine <=> 2-(9Z-octadecenoyl)-sn-glycero-3-phosphocholine + 1-octadecanoyl-N-(acetyl)-sphing-4-enine (rxn50880)
- N-(acetyl)-sphing-4-enine + 1-(9Z)-octadecenoyl-2-octadecanoyl-sn-glycero-3-phosphocholine <=> 1-Oleoylglycerophosphocholine + 1-octadecanoyl-N-(acetyl)-sphing-4-enine (rxn50881)
- 1-16:0-2-18:2-phosphatidylcholine + N-(acetyl)-sphing-4-enine <=> 1-Palmitoylglycerophosphocholine + 1-(9Z,12Z-octadecadienoyl)-N-acetylsphing-4-enine (rxn50882)
- 1-16:0-2-18:2-phosphatidylcholine + N-(acetyl)-sphing-4-enine <=> 1-hexadecanoyl-N-(acetyl)-sphing-4-enine + 2-(9Z,12Z-octadecadienoyl)-sn-glycero-3-phosphocholine (rxn50883)
- N-(acetyl)-sphing-4-enine + 1-hexadecanoyl-2-(4Z,7Z,10Z,13Z,16Z,19Z-docosahexaenoyl)-sn-glycero-3-phosphocholine <=> 1-hexadecanoyl-N-(acetyl)-sphing-4-enine + 2-(4Z,7Z,10Z,13Z,16Z,19Z-docosahexaenoyl)-sn-glycero-3-phosphocholine (rxn50884)
- N-(acetyl)-sphing-4-enine + 1-hexadecanoyl-2-(4Z,7Z,10Z,13Z,16Z,19Z-docosahexaenoyl)-sn-glycero-3-phosphocholine <=> 1-Palmitoylglycerophosphocholine + 1-(4Z,7Z,10Z,13Z,16Z,19Z-docosahexaenoyl)-N-(acetyl)-sphing-4-enine (rxn50885)
- 1-Hexadecanoyl-2-(9Z-octadecenoyl)-sn-glycero-3-phosphoethanolamine + N-(acetyl)-sphing-4-enine <=> 1-16:0-lysoPE + 1-(9Z-octadecenoyl)-N-(acetyl)-sphing-4-enine (rxn50886)
- 1-Hexadecanoyl-2-(9Z-octadecenoyl)-sn-glycero-3-phosphoethanolamine + N-(acetyl)-sphing-4-enine <=> 1-hexadecanoyl-N-(acetyl)-sphing-4-enine + 2-(9Z-octadecenoyl)-sn-glycero-3-phosphoethanolamine (rxn50887)
- 1-16:0-2-18:2-phosphatidylethanolamine + N-(acetyl)-sphing-4-enine <=> 1-hexadecanoyl-N-(acetyl)-sphing-4-enine + 2-(9Z,12Z)-octadecadienoyl-sn-glycero-3-phosphoethanolamine (rxn50888)
- 1-16:0-2-18:2-phosphatidylethanolamine + N-(acetyl)-sphing-4-enine <=> 1-16:0-lysoPE + 1-(9Z,12Z-octadecadienoyl)-N-acetylsphing-4-enine (rxn50889)
- N-(acetyl)-sphing-4-enine + 1-hexadecanoyl-2-(5Z,8Z,11Z,14Z-eicosatetraenoyl)-sn-glycero-3-phosphoethanolamine <=> 1-16:0-lysoPE + 1-(5Z,8Z,11Z,14Z)-eicosatetraenoyl-N-(acetyl)-sphing-4-enine (rxn50890)
- N-(acetyl)-sphing-4-enine + 1-hexadecanoyl-2-(5Z,8Z,11Z,14Z-eicosatetraenoyl)-sn-glycero-3-phosphoethanolamine <=> 1-hexadecanoyl-N-(acetyl)-sphing-4-enine + 2-(5Z,8Z,11Z,14Z)-eicosatetraenoyl-sn-glycero-3-phosphoethanolamine (rxn50891)
- N-(acetyl)-sphing-4-enine + a 1,2-diacyl-sn-glycero-3-phosphocholine <=> a 1-acyl-sn-glycero-3-phosphocholine + 1-O-acyl-N-(acetyl)-sphing-4-enine (rxn51930)
- N-(acetyl)-sphing-4-enine + a 1,2-diacyl-sn-glycero-3-phosphocholine <=> a 2-acyl-sn-glycero-3-phosphocholine + 1-O-acyl-N-(acetyl)-sphing-4-enine (rxn51931)
- N-(acetyl)-sphing-4-enine + a 1,2-diacyl-sn-glycero-3-phosphoethanolamine <=> a 1-acyl-sn-glycero-3-phosphoethanolamine + 1-O-acyl-N-(acetyl)-sphing-4-enine (rxn51936)
- N-(acetyl)-sphing-4-enine + a 1,2-diacyl-sn-glycero-3-phosphoethanolamine <=> L-1-Lysophosphatidylethanolamine + 1-O-acyl-N-(acetyl)-sphing-4-enine (rxn51937)
- ATP + N-(acetyl)-sphing-4-enine <=> ADP + H+ + N-(acetyl)-sphing-4-enine-1-phosphate (rxn52528)
- 1-18:0-2-18:2-phosphatidylcholine + N-(acetyl)-sphing-4-enine <=> 1-18:0-lysoPC + 1-(9Z,12Z-octadecadienoyl)-N-acetylsphing-4-enine (rxn54221)
- 1-18:0-2-18:2-phosphatidylcholine + N-(acetyl)-sphing-4-enine <=> 1-octadecanoyl-N-(acetyl)-sphing-4-enine + 2-(9Z,12Z-octadecadienoyl)-sn-glycero-3-phosphocholine (rxn54222)
- N-(acetyl)-sphing-4-enine + 1-octadecanoyl-2-(5Z,8Z,11Z,14Z-eicosatetraenoyl)-sn-glycero-3-phosphocholine <=> 1-18:0-lysoPC + 1-(5Z,8Z,11Z,14Z)-eicosatetraenoyl-N-(acetyl)-sphing-4-enine (rxn54223)
- N-(acetyl)-sphing-4-enine + 1-octadecanoyl-2-(5Z,8Z,11Z,14Z-eicosatetraenoyl)-sn-glycero-3-phosphocholine <=> 1-octadecanoyl-N-(acetyl)-sphing-4-enine + 2-(5Z,8Z,11Z,14Z)-eicosatetraenoyl-sn-glycero-3-phosphocholine (rxn54224)
- 1-18:0-2-18:1-phosphatidylserine + N-(acetyl)-sphing-4-enine <=> 1-(9Z-octadecenoyl)-N-(acetyl)-sphing-4-enine + 1-octadecanoyl-sn-glycero-3-phosphoserine (rxn54228)
- 1-18:0-2-18:1-phosphatidylserine + N-(acetyl)-sphing-4-enine <=> 1-octadecanoyl-N-(acetyl)-sphing-4-enine + 2-(9Z-octadecenoyl)-sn-glycero-3-phospho-L-serine (rxn54229)
- 1-octadecanoyl-2-(9Z-octadecenoyl)-sn-glycero-3-phospho-(1'-sn-glycerol) + N-(acetyl)-sphing-4-enine <=> 2-(9Z-octadecenoyl)-sn-glycero-3-phospho-(1'-sn-glycerol) + 1-octadecanoyl-N-(acetyl)-sphing-4-enine (rxn54230)
- 1-octadecanoyl-2-(9Z-octadecenoyl)-sn-glycero-3-phospho-(1'-sn-glycerol) + N-(acetyl)-sphing-4-enine <=> 1-acyl-sn-glycero-3-phosphoglycerol (n-C18:0) + 1-(9Z-octadecenoyl)-N-(acetyl)-sphing-4-enine (rxn54231)
- H2O + N-(acetyl)-sphing-4-enine <=> Acetate + Sphingoid (rxn54479)
- N-(acetyl)-sphing-4-enine + 1-hexadecanoyl-2-nonadioyl-sn-glycero-3-phosphocholine <=> 2-nonadioyl-sn-glycero-3-phosphocholine + 1-hexadecanoyl-N-(acetyl)-sphing-4-enine (rxn55262)
- 1,2-(9Z-octadecenoyl)-sn-glycero-3-phosphocholine + N-(acetyl)-sphing-4-enine <=> 1-(9Z-octadecenoyl)-N-(acetyl)-sphing-4-enine + (9Z-octadecenoyl)-sn-glycero-3-phosphocholine (rxn55270)